A KEGG ortholog group

## Reactions catalysed
- ATP + Medium-chain fatty acid + CoA <=> AMP + Diphosphate + Medium-chain acyl-CoA (R00389)
- ATP + Butanoic acid + CoA <=> AMP + Diphosphate + Butanoyl-CoA (R01176)

## Pathways
- Butanoate metabolism (map00650)
- Metabolic pathways (map01100)

## Functional classification
- KEGG Orthology (KO) > Brite Hierarchies > Protein families: metabolism > Lipid biosynthesis proteins
- Enzymes > 6. Ligases > 6.2  Forming carbon-sulfur bonds > 6.2.1  Acid-thiol ligases > 6.2.1.2  medium-chain acyl-CoA ligase
- Lipid biosynthesis proteins > Acyl-CoA ligase > Short/medium chain acyl-CoA ligase

This ortholog is medium-chain acyl-CoA synthetase.
KEGG ortholog K01896
Symbol: ACSM
EC: 6.2.1.2

## Genes in model organisms
- Homo sapiens (human): ACSM1, ACSM2A, ACSM6, ACSM4, ACSM2B, ACSM5, ACSM3
- Mus musculus (house mouse): Acsm3, Acsm2, Acsm4, Acsm5
- Rattus norvegicus (rat): Acsm2, Acsm3, Acsm4, Acsm5
- Danio rerio (zebrafish): acsm3

## Cross-references
- GO: 0047760

## References
- Vessey DA et al. Isolation, sequencing, and expression of a cDNA for the HXM-A form of xenobiotic/medium-chain fatty acid:CoA ligase from human liver mitochondria. J Biochem Mol Toxicol 17:1-6 (2003) doi:10.1002/jbt.10056
- Oka Y et al. O-MACS, a novel member of the medium-chain acyl-CoA synthetase family, specifically expressed in the olfactory epithelium in a zone-specific manner. Eur J Biochem 270:1995-2004 (2003) doi:10.1046/j.1432-1033.2003.03571.x
- Kasuya F et al. Purification, characterization, and mass spectrometric sequencing of a medium chain acyl-CoA synthetase from mouse liver mitochondria and comparisons with the homologues of rat and bovine. Protein Expr Purif 47:405-14 (2006) doi:10.1016/j.pep.2005.11.006
